Mtor
Rattus norvegicus, iPTMnet

Note: the organism is that of the substrates

Substrates (phosphorylation sites) (1):
- Irs1 (insulin receptor substrate 1): S302 (SIGNOR); S307 (SIGNOR); S310 (SIGNOR); S612 (SIGNOR); S632 (SIGNOR); S635 (SIGNOR); S731 (SIGNOR); PMID 11287630
